UDP-2,3-diacylglucosamine diphosphatase
Rhea reaction RHEA:67824

Enzyme classification: EC 3.6.1.54, UDP-2,3-diacylglucosamine diphosphatase
Equation: a UDP-2-N,3-O-bis[(3R)-3-hydroxyacyl]-alpha-D-glucosamine + H2O = a lipid X + UMP + 2 H(+)
Left side:
- a UDP-2-N,3-O-bis[(3R)-3-hydroxyacyl]-alpha-D-glucosamine [UDP-2-N,3-O-bis[(3R)-3-hydroxyacyl]-α-D-glucosamine(2−)]: CHEBI:137748; formula C21H29N3O20P2R2, charge -2; SMILES *[C@@H](O)CC(=O)N[C@H]1[C@@H](OP(=O)([O-])OP(=O)([O-])OC[C@H]2O[C@@H](n3ccc(=O)[nH]c3=O)[C@H](O)[C@@H]2O)O[C@H](CO)[C@@H](O)[C@@H]1OC(=O)C[C@@H](*)O
- H2O [water]: CHEBI:15377; formula H2O, charge 0; SMILES O
Right side:
- a lipid X [2-N,3-O-bis[(3R)-3-hydroxyacyl]-α-D-glucosaminyl 1-phosphate(2−)]: CHEBI:176338; formula C12H18NO12PR2, charge -2; SMILES *[C@@H](O)CC(=O)N[C@H]1[C@@H](OP(=O)([O-])[O-])O[C@H](CO)[C@@H](O)[C@@H]1OC(=O)C[C@@H](*)O
- UMP [uridine 5'-monophosphate(2−)]: CHEBI:57865; formula C9H11N2O9P, charge -2; SMILES O=c1ccn([C@@H]2O[C@H](COP(=O)([O-])[O-])[C@@H](O)[C@H]2O)c(=O)[nH]1
- 2 x H(+) [hydron]: CHEBI:15378; formula H, charge 1; SMILES [H+]
Reaction SMILES (left to right): *[C@@H](O)CC(=O)N[C@H]1[C@@H](OP(=O)([O-])OP(=O)([O-])OC[C@H]2O[C@@H](N3C=CC(=O)NC3=O)[C@H](O)[C@@H]2O)O[C@H](CO)[C@@H](O)[C@@H]1OC(=O)C[C@@H](*)O.[H]O[H]>>*[C@@H](O)CC(=O)N[C@H]1[C@@H](OP(=O)([O-])[O-])O[C@H](CO)[C@@H](O)[C@@H]1OC(=O)C[C@@H](*)O.O=C1C=CN([C@@H]2O[C@H](COP(=O)([O-])[O-])[C@@H](O)[C@H]2O)C(=O)N1.[H+].[H+]
Status: approved, chemically balanced.
Cross-references: MetaCyc RXN-22483
Specific form of: UDP-2,3-diacyl-alpha-D-glucosamine + H2O = 2,3-diacyl-alpha-D-glucosaminyl 1-phosphate + UMP + 2 H(+) (RHEA:53328)
General form of 1 reaction(s):
- UDP-2-N,3-O-bis[(3R)-3-hydroxytetradecanoyl]-alpha-D-glucosamine + H2O = 2-N,3-O-bis[(3R)-3-hydroxytetradecanoyl]-alpha-D-glucosaminyl 1-phosphate + UMP + 2 H(+) (RHEA:25213)

Literature: PMID:27609419, PMID:12000770, PMID:12000771, PMID:27780190, PMID:30926608
